Curated chemical-gene interactions, Comparative Toxicogenomics Database
Organism: Rattus norvegicus

Interactions in context:
- the compound inhibits the reaction [Colchicine results in increased phosphorylation of JUN protein] (PMID 16478524)
- the compound inhibits the reaction [Neomycin results in increased expression of JUN protein modified form] (PMID 10627579)

Effects on cell and tissue processes:
- the compound inhibits the reaction [Colchicine results in increased apoptotic process], in Dentate Gyrus, Neurons (PMID 16478524)

Compound: 3,9-bis((ethylthio)methyl)-K-252a (MeSH C106592)
